One subsystem of iJR904, a genome-scale metabolic model of Escherichia coli str. K-12 substr. MG1655: 5 reactions and 11 genes.

reaction | equation | compartment | EC | gene rule | PMID
Glutamine synthetase | ATP + L-Glutamate + Ammonium → ADP + L-Glutamine + H+ + Phosphate | cytosol | 6.3.1.2 | glnA or puuA | -
Glutaminase | L-Glutamine + H2O → L-Glutamate + Ammonium | cytosol | 6.3.5.2, 4.3.3.6, 6.3.5.5, 1.4.7.1, 6.3.5.4, 3.5.1.2, 6.3.4.2, 1.4.1.13, 3.5.1.38 | ansB or glsA or pabB or glsB | -
Glutamate Decarboxylase | L-Glutamate + H+ → 4-Aminobutanoate + CO2 | cytosol | 4.1.1.15 | gadA or gadB | -
Glutamate dehydrogenase (NADP) | L-Glutamate + H2O + NADP+ ⇌ 2-Oxoglutarate + H+ + NADPH + Ammonium | cytosol | 1.4.1.13, 1.4.1.3, 1.4.1.4 | gdhA | -
Glutamate synthase (NADPH) | 2-Oxoglutarate + L-Glutamine + H+ + NADPH → 2 L-Glutamate + NADP+ | cytosol | 1.4.1.13 | gltB and gltD | -

Genes: glnA, puuA, gadA, gadB, gdhA, ansB, glsA, pabB, glsB, gltB, gltD

Subsystem: Glutamate metabolism